Pathway figure: Costs of clinical trials with anticancer biological agents in an Oncologic Italian Cancer Center using the activity-based costing methodology
Paper: Costs of clinical trials with anticancer biological agents in an Oncologic Italian Cancer Center using the activity-based costing methodology. Giacomo Pascarella, et al. PLoS One. 2019;14(1):e0210330. PMC6324822, F1

Caption: . Patient clinical pathway of a clinical study.
